Pathway figure: Teaching an old dog new tricks: reactivated developmental signaling pathways regulate ABCB1 and chemoresistance in cancer
Paper: Teaching an old dog new tricks: reactivated developmental signaling pathways regulate ABCB1 and chemoresistance in cancer. Wing-Kee Lee, et al. Cancer Drug Resist. 2021;4(2):424-452. PMC9019277, F1
Text mining of the figure suggests these Homo sapiens genes: HIF1A, PITX2, SMO, PTCH1, ABCB1, SMAD4
Text mining of the figure suggests these Mus musculus genes: Hif1a, Pitx2, Smo, Ptch1, Smad4

Caption: Summary of ABCB1 regulation by developmental signaling pathways in cancer. The MDR P-glycoprotein ABCB1 is central to conferring oncogenic chemoresistance and is also a phenotypical marker for cancer cell stemness. Alterations in the transcription of ABCB1 represent the major regulatory pathway and the ABCB1 promoter region harbors consensus binding sequences for numerous transcription factors, including those primarily involved in embryonic development, which can resurge during carcinogenesis. See main text for further details. B4GALT: β-1,4-galactosyltransferase; BCAT: β-catenin; ETS: erythroblast transformation specific; FGF: fibroblast growth factor; FGFR: fibroblast growth factor receptor; Fzd: frizzled; GLI: glioma-associated oncogenes; HH: hedgehog; HIF1A: hypoxia-inducible factor 1α; NF-κB: nuclear factor kappa B; PTCH1: patched 1; PITX2: paired-like homeodomain transcription factor 2; R-SMADs: receptor-activated SMADs; SMO: smoothened; TCF/LEF: T-cell factor/lymphoid enhancer factor; TGFβ: transforming growth factor β; TGFβR: transforming growth factor β receptor; Wnt: wingless-INT.
